Reaction catalysed:
- Hydrolysis of proteins with trypsin-like specificity

Swiss-Prot proteins (1 in 1 organisms):
- Streptomyces griseus: sprB (P00777)

This is EC 3.4.21.81, streptogrisin B.
Other names: pronase enzyme B; SGPB; Streptomyces protease B
Class: Hydrolases (EC 3.-.-.-) > Acting on peptide bonds (peptidases) (EC 3.4.-.-) > Serine endopeptidases (EC 3.4.21.-)
Comments:
- Belongs to peptidase family S1E.
